EC 4.1.1.50: adenosylmethionine decarboxylase (BRENDA) (part 3 of 5)
Reaction: S-adenosyl-L-methionine = S-adenosyl 3-(methylsulfanyl)propylamine + CO2

Tian, H.; Liu, X.; Zhang, B.; Sun, Q.; Sun, D. Adenovirus-mediated expression of both antisense ornithine decarboxylase and S-adenosylmethionine decarboxylase inhibits lung cancer cell growth (2007), Acta Biochim. Biophys. Sin., 39, 423-430.
Organisms: Homo sapiens
Variants: adenovirus-mediated expression of both antisense ornithine decarboxylase and S-adenosylmethionine decarboxylase in lung cancer cell line A-549. Antisense enzyme expression inhibits tumor cell growth through blocking the polyamine synthesis pathway. Tumor cells are arrested at G1 phase and invasivness is reduced
Application: medicine (adenovirus-mediated expression of both antisense ornithine decarboxylase and S-adenosylmethionine decarboxylase in lung cancer cell line A-549. Antisense enzyme expression inhibits tumor cell growth through blocking the polyamine synthesis pathway. Tumor cells are arrested at G1 phase and invasivness is reduced)

Kim, J.S.; Kim, T.L.; Kim, K.C.; Choe, C.; Chung, H.W.; Cho, E.W.; Kim, I.G. S-Adenosylmethionine decarboxylase partially regulates cell growth of HL-60 cells by controlling the intracellular ROS level: Early senescence and sensitization to gamma-radiation (2006), Arch. Biochem. Biophys., 456, 58-70.
Organisms: Homo sapiens
Protein: AMD1 (P17707)
Variants: suppression of enzyme expression in HL-60 cells by RNAi results in overproduction of reactive oxygen species, leading to growth defect and partial cell death. Reactive oxygen species is caused by a decrease of the total glutathione and the ratio of reduced to oxidized glutathione, and by an increase of the intracellular iron uptake

Beswick, T.C.; Willert, E.K.; Phillips, M.A. Mechanisms of allosteric regulation of Trypanosoma cruzi S-adenosylmethionine decarboxylase (2006), Biochemistry, 45, 7797-7807.
Organisms: Trypanosoma cruzi
Substrates and products: S-adenosyl-L-methionine -> (5-deoxy-5-adenosyl)(3-aminopropyl)methylsulfonium salt + CO2
Activators (+): (2E)-2-[4-[amino(imino)methyl]-2,3-dihydro-1H-inden-1-ylidene]hydrazinecarboximidamide (stimulation in the range of 0.1-10 microM, inhibition at higher comcentration); putrescine (stimulates ration kcat/Km for wild-type 27fold, also stimulates binding of inhibitors (2E)-2-[4-[amino(imino)methyl]-2,3-dihydro-1H-inden-1-ylidene]hydrazinecarboximidamide and 3-[(E)-[(2E)-[amino[(2E)-2-[3-[amino(imino)methyl]benzylidene]hydrazino]methylene]hydrazono]methyl]benzenecarboximidamide)
Inhibitors (-): (2E)-2-[(2E)-2-[(diaminomethyl)hydrazono]-1-methylethylidene]hydrazinecarboximidamide (i.e. MGBG, active site inhibitor); (2E)-2-[4-[amino(imino)methyl]-2,3-dihydro-1H-inden-1-ylidene]hydrazinecarboximidamide (i.e. CGP 48664A, stimulation in the range of 0.1-10 microM, inhibition at higher comcentration. Binds to the putrescine binding site and to the active site); 3-[(E)-[(2E)-[amino[(2E)-2-[3-[amino(imino)methyl]benzylidene]hydrazino]methylene]hydrazono]methyl]benzenecarboximidamide (i.e. CGP40215, active site inhibitor)
IC50: 1.2 mM for 3-[(E)-[(2E)-[amino[(2E)-2-[3-[amino(imino)methyl]benzylidene]hydrazino]methylene]hydrazono]methyl]benzenecarboximidamide (mutant F285H, presence of putrescine, 37°C, pH 8.0); 3.2 mM for 3-[(E)-[(2E)-[amino[(2E)-2-[3-[amino(imino)methyl]benzylidene]hydrazino]methylene]hydrazono]methyl]benzenecarboximidamide (wild-type, presence of putrescine, 37°C, pH 8.0); 13 mM for 3-[(E)-[(2E)-[amino[(2E)-2-[3-[amino(imino)methyl]benzylidene]hydrazino]methylene]hydrazono]methyl]benzenecarboximidamide (mutant D174V, absence of putrescine, 37°C, pH 8.0); 14 mM for 3-[(E)-[(2E)-[amino[(2E)-2-[3-[amino(imino)methyl]benzylidene]hydrazino]methylene]hydrazono]methyl]benzenecarboximidamide (mutant D174V, presence of putrescine, 37°C, pH 8.0); 26 mM for 3-[(E)-[(2E)-[amino[(2E)-2-[3-[amino(imino)methyl]benzylidene]hydrazino]methylene]hydrazono]methyl]benzenecarboximidamide (mutant F285H, absence of putrescine, 37°C, pH 8.0); 32 mM for 3-[(E)-[(2E)-[amino[(2E)-2-[3-[amino(imino)methyl]benzylidene]hydrazino]methylene]hydrazono]methyl]benzenecarboximidamide (wild-type, absence of putrescine, 37°C, pH 8.0); 96 mM for 3-[(E)-[(2E)-[amino[(2E)-2-[3-[amino(imino)methyl]benzylidene]hydrazino]methylene]hydrazono]methyl]benzenecarboximidamide (mutant S111R, absence of putrescine, 37°C, pH 8.0); 104 mM for 3-[(E)-[(2E)-[amino[(2E)-2-[3-[amino(imino)methyl]benzylidene]hydrazino]methylene]hydrazono]methyl]benzenecarboximidamide (mutant S111R, presence of putrescine, 37°C, pH 8.0)
KM: ratio of kcat/Km value, wild-type 3.5 per M and s in absence, 100 per M and s in presence of putrescine, mutant S111R 2.0 per M and s in absence, 6.4 per M and s in presence of putrescine, mutant D174V 36.6 per M and s in absence, 5 per M and s in presence of putrescine, mutant F285 1.8 per M and s in absence, 650 per M and s in presence of putrescine
Variants: D174V (residue in putrescine binding site, no activation by putrescine); F285H (residue in putrescine binding site, enhanced catalytic activity); S111R (residue in putrescine binding site, reduced catalytic activity)

Lu, Z.J.; Markham, G.D. Metal ion activation of S-adenosylmethionine decarboxylase reflects cation charge density (2007), Biochemistry, 46, 8172-8180.
Organisms: Escherichia coli
Reaction and mechanism: S-adenosyl-L-methionine = S-adenosyl 3-(methylsulfanyl)propylamine + CO2 (allosteric metal ion activation)
Metals and ions: Al3+ (activation, no significant influence on the rate-limiting step. Km value 0.850 mM); Ca2+ (activation, no significant influence on the rate-limiting step. Km value 0.117 mM); Co2+ (activation, no significant influence on the rate-limiting step. Km value 0.286 mM); Eu3+ (activation, no significant influence on the rate-limiting step. Km value 0.095 mM); Fe2+ (activation, no significant influence on the rate-limiting step. Km value 0.121 mM); Fe3+ (activation, no significant influence on the rate-limiting step. Km value 0.194 mM); Gd3+ (activation, no significant influence on the rate-limiting step. Km value 0.043 mM); Li+ (activation, no significant influence on the rate-limiting step. Km value 0.219 mM); Mg2+ (activation, no significant influence on the rate-limiting step. Km value 0.106 mM); Mn2+ (activation, no significant influence on the rate-limiting step. Km value 0.045 mM); Tb3+ (activation, no significant influence on the rate-limiting step. Km value 0.151 mM)

Ge, C.; Cui, X.; Wang, Y.; Hu, Y.; Fu, Z.; Zhang, D.; Cheng, Z.; Li, J. BUD2, encoding an S-adenosylmethionine decarboxylase, is required for Arabidopsis growth and development (2006), Cell Res., 16, 446-456.
Organisms: Arabidopsis thaliana
Protein: SAMDC4 (Q3E9D5) (isoform Bud2)
Variants: enzyme deletion results in bushy and dwarf mutant plants, with enlarged vascular systems in inflorescences, roots and petioles, and an altered homeostasis of polyamines. The double mutant of bud2 and samdc1, another S-adenosylmethionine decarboxylase, is embryo lethal
Names used: Bud2

Gong, L.; Zhang, B.; Zhang, Y.; Hu, H.; Zhao, Z.; Liu, X. Cloning, expression and purification of human S-adenosylmethionine decarboxylase gene alpha subunit (2007), Chin. J. Physiol., 50, 29-33.
Organisms: Homo sapiens
Protein: enzyme alpha subunit
Source tissue: colonic cancer cell
Subunits: x * 32000, SDS-PAGE of recombinant alpha subunit, including His-tag
Molecular weight: 32000 Da (x * 32000, SDS-PAGE of recombinant alpha subunit, including His-tag)
Cloning: enzyme alpha subunit, expression in Escherichia coli
Purification: recombinant alpha subunit

Jang, S.; Park, K.Y.; Gi, G.; Choi, K.; Choi, S.K.; Kim, Y. Involvement of spermine and S-adenosylmethionine decarboxylase in postharvest longevity of cut rose flowers (2006), Hortic. Environ. Biotechnol., 47, 150-157.
Organisms: Rosa sp.
Source tissue: flower (incubaion of the cut flower with water increases both enzyme activity and spermine content 2fold, which are followed by ethylene production); leaf
Application: agriculture (incubation of the cut flower with water increases both enzyme activity and spermine content 2fold, which are followed by ethylene production. Reaction may be a resistance mechanism against fungal and bacterial infection. Overexpression of enzyme may be a tool to improve rose cultivars for the common usage)

Gong, L.; Jiang, C.; Zhang, B.; Hu, H.; Wang, W.; Liu, X. Adenovirus-mediated expression of both antisense ornithine decarboxylase and S-adenosylmethionine decarboxylase induces G1 arrest in HT-29 cells (2006), J. Biochem. Mol. Biol., 39, 730-736.
Organisms: Homo sapiens
Source tissue: colorectal cancer cell; HT-29 cell
Variants: adenovirus-mediated expression of both antisense ornithine decarboxylase and S-adenosylmethionine decarboxylase significantly induces G1 arrest, decreases levels of cyclin D1 protein and mRNA and suppresses the promoter activity. Antisense ornithine decarboxylase and S-adenosylmethionine decarboxylase also inhibit nuclear translocation of beta-catenin

Brooks, W.H.; McCloskey, D.E.; Daniel, K.G.; Ealick, S.E.; Secrist, J.A.; Waud, W.R.; Pegg, A.E.; Guida, W.C. In silico chemical library screening and experimental validation of a novel 9-aminoacridine based lead-inhibitor of human S-adenosylmethionine decarboxylase (2007), J. Chem. Inf. Model., 47, 1897-1905.
Organisms: Homo sapiens
Protein: AMD1 (P17707)
Inhibitors (-): (1E)-1-(9-bromo-3-phenanthryl)ethanone oxime (75% inhibition at 0.1 mM); 1,3-di-9H-fluoren-2-ylthiourea (69% inhibition at 0.1 mM); 1-(4-hydroxy-5-isopropyl-2-methylphenyl)-3-(1-naphthyl)urea (61% inhibition at 0.1 mM); 2'-[(9H-fluoren-2-ylamino)carbonyl]biphenyl-2-carboxylate (74% inhibition at 0.1 mM); 2-[2-(diethylammonio)ethyl]-9-hydroxy-5,11-dimethyl-6H-pyrido[4,3-b]carbazol-2-ium (67% inhibition at 0.1 mM); 4-[(E)-2-(2-chlorophenyl)vinyl]quinolinium (67% inhibition at 0.1 mM); 9-amino-6-[(E)-(2,6-diaminopyridin-3-yl)diazenyl]-2-ethoxyacridinium (64% inhibition at 0.1 mM); 9-hydroxy-5,11-dimethyl-2-(2-piperidinium-1-ylethyl)-6H-pyrido[4,3-b]carbazol-2-ium (69% inhibition at 0.1 mM)
Cloning: expression in Escherichia coli

Schaefer, B.; Hauber, I.; Bunk, A.; Heukeshoven, J.; Duesedau, A.; Bevec, D.; Hauber, J. Inhibition of multidrug-resistant HIV-1 by interference with cellular S-adenosylmethionine decarboxylase activity (2006), J. Infect. Dis., 194, 740-750.
Organisms: Human immunodeficiency virus 1
Inhibitors (-): (2E)-2-[4-[amino(imino)methyl]-2,3-dihydro-1H-inden-1-ylidene]hydrazinecarboximidamide (i.e. CGP48664A, SAM486A, active site inhibitor, in addition suppresses HIV-1 replication)
Application: medicine (enzyme inhibitor (2E)-2-[4-[amino(imino)methyl]-2,3-dihydro-1H-inden-1-ylidene]hydrazinecarboximidamide, i.e. CGP48664A, SAM486A, suppresses HIV-1 replication, including the replication of viruses that are resistant to multiple reverse transcriptase and protease inhibitos. Antiretroviral effect is based on the fact that regulatory protein Rev activity is severely compromised in drug-treated cells. No toxic effects on cellular metabolism are observed)

Tassoni, A.; Franceschetti, M.; Tasco, G.; Casadio, R.; Bagni, N. Cloning, functional identification and structural modelling of Vitis vinifera S-adenosylmethionine decarboxylase (2007), J. Plant Physiol., 164, 1208-1219.
Organisms: Vitis vinifera
Protein: samdc (Q7XZQ9)
Source tissue: leaf; similar levels of enzyme mRNA in all tissues tested
Variants: expression without the two upstream ORFs results in 50fold increase in activity compared to expression of full length DNA
Crystal structure: molecular modeling using enzymes from Solanum tuberosum and Homo sapiens as templates

Wi, S.J.; Kim, W.T.; Park, K.Y. Overexpression of carnation S-adenosylmethionine decarboxylase gene generates a broad-spectrum tolerance to abiotic stresses in transgenic tobacco plants (2006), Plant Cell Rep., 25, 1111-1121.
Organisms: Dianthus caryophyllus
Variants: overexpression of enzyme in tobacco results in accumulation of polyamines in transgenic plants. Transgenic tobacco does not show any difference in organ phenotype compared to wild-type. The number and weight of seeds increases, and net photosynthetic rate also increases. Abiotic stress-induced damage is attenuated in transgenic plants
Cloning: expression in Nicotiana tabacum

Willert, E.K.; Fitzpatrick, R.; Phillips, M.A. Allosteric regulation of an essential trypanosome polyamine biosynthetic enzyme by a catalytically dead homolog (2007), Proc. Natl. Acad. Sci. USA, 104, 8275-8280.
Organisms: Trypanosoma brucei
Protein: A5HNV7
Substrates and products: S-adenosyl-L-methionine -> (5-deoxy-5-adenosyl)(3-aminopropyl)methylsulfonium salt + CO2
KM: 0.11 mM for S-adenosyl-L-methionine (enzyme in complex with prozyme, absence of putrescine, 37°C, pH 8.0); 0.17 mM for S-adenosyl-L-methionine (enzyme in complex with prozyme, presence of putrescine, 37°C, pH 8.0); 0.24 mM for S-adenosyl-L-methionine (free enzyme, presence of putrescine, 37°C, pH 8.0); 0.38 mM for S-adenosyl-L-methionine (free enzyme, absence of putrescine, 37°C, pH 8.0)
kcat: 0.0013 s-1 for S-adenosyl-L-methionine (free enzyme, absence of putrescine, 37°C, pH 8.0); 0.0082 s-1 for S-adenosyl-L-methionine (free enzyme, presence of putrescine, 37°C, pH 8.0); 1.4 s-1 for S-adenosyl-L-methionine (enzyme in complex with prozyme, absence of putrescine, 37°C, pH 8.0); 1.7 s-1 for S-adenosyl-L-methionine (enzyme in complex with prozyme, presence of putrescine, 37°C, pH 8.0)
Subunits: Trypanosoma brucei contains both a functional enzyme and a prozyme that has lost catalytic activity. The prozyme forms a high-affinity heterodimer with the enzyme that stimulates its activity up to 1200fold, the heterodimer is the functional enzyme in vivo

Burritt, D.J. The polycyclic aromatic hydrocarbon phenanthrene causes oxidative stress and alters polyamine metabolism in the aquatic liverwort Riccia fluitans L (2008), Plant Cell Environ., 31, 1416-1431.
Organisms: Riccia fluitans
Natural substrates and products: synthesis of the triamine spermidine and the tetramine spermine is achieved by the sequential addition of aminopropyl moieties from decarboxylated S-adenosylmethionine, synthesized by the enzyme S-adenosylmethionine decarboxylase; S-adenosyl-L-methionine -> (5-deoxy-5-adenosyl)(3-aminopropyl)methylsulfonium salt + CO2
Cofactors: pyridoxal 5'-phosphate
Activators (+): DL-alpha-difluoromethylornithine does not influence the general trend of increased SAMDC activity observed in plants exposed to 0.1 or 0.5 microM phenanthrene; phenanthrene (concentrations of phenanthrene up to 0.5 microM cause significant increases in the activity of SAMDC, with a resultant increase in tissue polyamine levels)
Inhibitors (-): methylglyoxal-bis(guanylhydrazone) (in the absence of phenanthrene, treatment with 2.0 mM methylglyoxal-bis(guanylhydrazone) inhibits SAMDC activity by 73%); inhibition of SAMDC by methylglyoxal-bis(guanylhydrazone), and hence reduced spermidine and spermine synthesis limits the ability of plants to recover following exposure to phenanthrene to a slightly greater extent than inhibition of arginine decarboxylase; inhibition of SAMDC results in much greater levels of oxidative damage than seen in plants treated with 0.5 microM phenanthrene; treatment of plants exposed to phenanthrene with DL-alpha-difluoromethylarginine does not result in any major changes to the trends in SAMDC activity observed in plants exposed to phenanthrene
Source tissue: thallus
pH optimum: 7.6 (assay at)
Temperature optimum: 30 °C (assay at)
Names used: S-Adenosylmethionine decarboxylase; SAMDC

van Brummelen, A.C.; Olszewski, K.L.; Wilinski, D.; Llinas, M.; Louw, A.I.; Birkholtz, L.M. Co-inhibition of Plasmodium falciparum S-adenosylmethionine decarboxylase/ornithine decarboxylase reveals perturbation-specific compensatory mechanisms by transcriptome, proteome and metabolome analyses (2008), J. Biol. Chem., 284, 4635-4646.
Organisms: Plasmodium falciparum
Substrates and products: S-adenosyl-L-methionine -> (5-deoxy-5-adenosyl)(3-aminopropyl)methylsulfonium salt + CO2
Cofactors: pyridoxal 5'-phosphate
Inhibitors (-): MDL73811 (i.e. 5'-[[(Z)-4-amino-2-butenyl]methylamino]-5'-deoxyadenosine, complete inhibition at 0.005 mM)
IC50: 0.001 mM for MDL73811
Source tissue: schizont
Names used: AdoMetDC; AdoMetDC/ODC (ornithine decarboxylase (ODC) and S-adenosylmethionine decarboxylase (AdoMetDC) form a single bifunctional protein in Plasmodium falciparum); S-Adenosylmethionine decarboxylase

Kim, J.H.; Kim, H.S.; Lee, Y.H.; Kim, Y.S.; Oh, H.W.; Joung, H.; Chae, S.K.; Suh, K.H.; Jeon, J.H. Polyamine biosynthesis regulated by StARD expression plays an important role in potato wound periderm formation (2008), Plant Cell Physiol., 49, 1627-1632.
Organisms: Solanum tuberosum
Substrates and products: (5-deoxy-5-adenosyl)(3-aminopropyl)-methylsulfonium + CO2 -> S-adenosyl-L-methionine + H+
Activators (+): increased enzyme activity after wounding of the potatoe
Source tissue: flower; leaf; root; stem; stolon; tuber
Names used: S-Adenosyl-L-methionine decarboxylase; SAM decarboxylase; SAMDC

Bale, S.; Baba, K.; McCloskey, D.E.; Pegg, A.E.; Ealick, S.E. Complexes of Thermotoga maritima S-adenosylmethionine decarboxylase provide insights into substrate specificity (2010), Acta Crystallogr. Sect. D, 66, 181-189.
Organisms: Thermotoga maritima
Protein: speH (Q9WZC3) (proenzyme)
Substrates and products: S-adenosyl-L-methionine -> (5-deoxy-5-adenosyl)(3-aminopropyl)methylsulfonium salt + CO2
Cofactors: pyridoxal 5'-phosphate
KM: 0.08 mM for S-adenosyl-L-methionine (at pH 6.8 and 65°C)
kcat: 1 s-1 for S-adenosyl-L-methionine (at pH 6.8 and 65°C)
kcat/KM: 12.5 mM-1 s-1 for S-adenosyl-L-methionine (at pH 6.8 and 65°C)
Function: metabolism (S-adenosylmethionine decarboxylase is a critical pyruvoyl-dependent enzyme in the polyamine-biosynthetic pathway)
Crystal structure: in complexes with S-adenosylmethionine methyl ester and 5'-deoxy-5'-dimethylthioadenosine, hanging drop vapor diffusion method, using 2.4-2.8 M ammonium formate and 100 mM HEPES pH 8.0
Cloning: expressed in Escherichia coli B834(DE3) cells
Purification: Ni-NTA column chromatography, gel filtration
Names used: AdoMetDC; S-Adenosylmethionine decarboxylase

Shiokawa, K.; Aso, M.; Kondo, T.; Takai, J.; Yoshida, J.; Mishina, T.; Fuchimukai, K.; Ogasawara, T.; Kariya, T.; Tashiro, K.; Igarashi, K. Effects of S-adenosylmethionine decarboxylase, polyamines, amino acids, and weak bases (amines and ammonia) on development and ribosomal RNA synthesis in Xenopus embryos (2010), Amino Acids, 38, 439-449.
Organisms: Xenopus laevis
Substrates and products: S-adenosyl-L-methionine -> (5-deoxy-5-adenosyl)(3-aminopropyl)methylsulfonium salt + CO2
Inhibitors (-): ethylglyoxal bis(guanylhydrazone) (specific inhibitor of SAMDC)
Function: metabolism (SAMDC is a key enzyme in polyamine metabolism)
Source tissue: embryo
Molecular weight: 37000 Da (estimated from amino acid sequence)
Cloning: microinjection of 1 ng of SAMDC mRNA per egg results in more than 200fold overexpression of the mRNA
Names used: S-Adenosylmethionine decarboxylase; SAMDC

Bale, S.; Ealick, S.E. Structural biology of S-adenosylmethionine decarboxylase (2010), Amino Acids, 38, 451-460.
Organisms: Aquifex aeolicus, Homo sapiens, Solanum tuberosum, Thermotoga maritima, Trypanosoma brucei
Protein: speH (O66615) [Aquifex aeolicus]; AMD1 (P17707) [Homo sapiens]; SAMDC (Q04694) [Solanum tuberosum]; speH (Q9WZC3) [Thermotoga maritima]
Substrates and products: S-adenosyl-L-methionine -> (5-deoxy-5-adenosyl)(3-aminopropyl)methylsulfonium salt + CO2 [Trypanosoma brucei, Homo sapiens, Thermotoga maritima, Solanum tuberosum, Aquifex aeolicus]
Cofactors: pyridoxal 5'-phosphate [Trypanosoma brucei, Homo sapiens, Thermotoga maritima, Solanum tuberosum, Aquifex aeolicus]; thiamine diphosphate [Trypanosoma brucei, Homo sapiens, Thermotoga maritima, Solanum tuberosum, Aquifex aeolicus]
Activators (+): putrescine [Homo sapiens]
Inhibitors (-): 4-amidinoindan-1-one-2'-amidinohydrazone [Aquifex aeolicus, Homo sapiens, Solanum tuberosum, Thermotoga maritima, Trypanosoma brucei]; 5'-deoxy-5'-(dimethyl-sulfonio)adenosine [Aquifex aeolicus, Homo sapiens, Solanum tuberosum, Thermotoga maritima, Trypanosoma brucei]; 5'-deoxy-5'-(N-dimethyl)amino-8-methyl adenosine [Aquifex aeolicus, Homo sapiens, Solanum tuberosum, Thermotoga maritima, Trypanosoma brucei]; 5'-deoxy-5'-[N-methyl-N-(3-hydrazino-propyl)amino]adenosine [Aquifex aeolicus, Homo sapiens, Solanum tuberosum, Thermotoga maritima, Trypanosoma brucei]; 5'-deoxy-5'-[N-methyl-N-[(2-aminooxy)-ethyl]amino]adenosine [Aquifex aeolicus, Homo sapiens, Solanum tuberosum, Thermotoga maritima, Trypanosoma brucei]; CGP48664A (i.e. 4-amidinoindan-1-one-2'-amidinohydrazone) [Aquifex aeolicus, Homo sapiens, Solanum tuberosum, Thermotoga maritima, Trypanosoma brucei]; methylglyoxalbis(guanylhydrazone) [Aquifex aeolicus, Homo sapiens, Solanum tuberosum, Thermotoga maritima, Trypanosoma brucei]
Post-translational modification: AdoMetDC is expressed as an inactive proenzyme that undergoes autoprocessing to the active enzyme. The autoprocessing involves an internal serinolysis reaction leading to the cleavage of the backbone to alpha and beta subunits with the latter being the smaller subunit and to generation of a pyruvoyl group at the N-terminus of the alpha chain [Trypanosoma brucei, Homo sapiens, Thermotoga maritima, Solanum tuberosum, Aquifex aeolicus]
Variants: C82A (the mutant shows decreased kcat compared to the wild type enzyme) [Homo sapiens]; H243A (the mutation traps the enzyme in the ester form) [Homo sapiens]; S68A (themutant lacks the hydroxyl group necessary for processing and traps the enzyme in a form similar to the proenzyme) [Homo sapiens]
Subunits: dimer (x-ray crystallography) [Trypanosoma brucei, Homo sapiens, Thermotoga maritima, Solanum tuberosum, Aquifex aeolicus]
Names used: AdoMetDC [Trypanosoma brucei, Homo sapiens, Thermotoga maritima, Solanum tuberosum, Aquifex aeolicus]; S-Adenosylmethionine decarboxylase [Trypanosoma brucei, Homo sapiens, Thermotoga maritima, Solanum tuberosum, Aquifex aeolicus]

Blavid, R.; Kusch, P.; Hauber, J.; Eschweiler, U.; Sarite, S.R.; Specht, S.; Deininger, S.; Hoerauf, A.; Kaiser, A. Down-regulation of hypusine biosynthesis in plasmodium by inhibition of S-adenosyl-methionine-decarboxylase (2010), Amino Acids, 38, 461-469.
Organisms: Plasmodium falciparum, Plasmodium falciparum NF54
Substrates and products: S-adenosyl-L-methionine -> (5-deoxy-5-adenosyl)(3-aminopropyl)methylsulfonium salt + CO2 [Plasmodium falciparum, Plasmodium falciparum NF54]
Cofactors: pyridoxal 5'-phosphate [Plasmodium falciparum]
Inhibitors (-): CGP 48664A (i.e. 4-amidinoindan-1-one-20-amidinohydrazone, also known as SAM486A) [Plasmodium falciparum]
Function: metabolism (key enzyme in the biosynthesis of spermidine) [Plasmodium falciparum]
Names used: Ado-MetDC [Plasmodium falciparum]; S-adenosyl-methionine-decarboxylase [Plasmodium falciparum]

Barker, R.H.; Liu, H.; Hirth, B.; Celatka, C.A.; Fitzpatrick, R.; Xiang, Y.; Willert, E.K.; Phillips, M.A.; Kaiser, M.; Bacchi, C.J.; Rodriguez, A.; Yarlett, N.; Klinger, J.D.; Sybertz, E. Novel S-adenosylmethionine decarboxylase inhibitors for the treatment of human African trypanosomiasis (2009), Antimicrob. Agents Chemother., 53, 2052-2058.
Organisms: Homo sapiens, Trypanosoma brucei
Protein: subspecies Trypanosoma brucei rhodesiense strain STIB 900 and subspecies Trypanosoma brucei brucei strains LAB 110 EATRO and STIB 795 [Trypanosoma brucei]
Substrates and products: S-adenosyl-L-methionine -> (5-deoxy-5-adenosyl)(3-aminopropyl)methylsulfonium salt + CO2 [Homo sapiens, Trypanosoma brucei]
Cofactors: pyridoxal 5'-phosphate [Homo sapiens, Trypanosoma brucei]
Inhibitors (-): Genz-643990 [Homo sapiens, Trypanosoma brucei]; Genz-644043 [Homo sapiens, Trypanosoma brucei]; Genz-644053 [Homo sapiens, Trypanosoma brucei]; Genz-644131 [Homo sapiens, Trypanosoma brucei]; MDL73811 (irreversible inhibitor) [Homo sapiens, Trypanosoma brucei]
Cloning: expressed in Escherichia coli [Homo sapiens, Trypanosoma brucei]
Purification: Ni2+-agarose column chromatography [Homo sapiens, Trypanosoma brucei]
Names used: AdoMetDC [Homo sapiens, Trypanosoma brucei]; S-Adenosylmethionine decarboxylase [Homo sapiens, Trypanosoma brucei]

Bacchi, C.J.; Barker, R.H.; Rodriguez, A.; Hirth, B.; Rattendi, D.; Yarlett, N.; Hendrick, C.L.; Sybertz, E. Trypanocidal activity of 8-methyl-5-[[(Z)-4-aminobut-2-enyl]-(methylamino)]adenosine (Genz-644131), an adenosylmethionine decarboxylase inhibitor (2009), Antimicrob. Agents Chemother., 53, 3269-3272.
Organisms: Trypanosoma brucei brucei, Trypanosoma brucei brucei Lab 110 EATRO, Trypanosoma brucei rhodesiense
Protein: strains KETRI 243 and 2538 [Trypanosoma brucei rhodesiense]
Substrates and products: S-adenosyl-L-methionine -> (5-deoxy-5-adenosyl)(3-aminopropyl)methylsulfonium salt + CO2 [Trypanosoma brucei brucei, Trypanosoma brucei rhodesiense, Trypanosoma brucei brucei Lab 110 EATRO]
Cofactors: pyridoxal 5'-phosphate [Trypanosoma brucei brucei, Trypanosoma brucei rhodesiense]
Inhibitors (-): 5'-[[(Z)-4-aminobut-2-enyl](methylamino)]adenosine (MDL-73811) [Trypanosoma brucei brucei, Trypanosoma brucei rhodesiense]; 8-methyl-5'-[[(Z)-4-aminobut-2-enyl]-(methylamino)]adenosine (Genz-644131, potent inhibitor) [Trypanosoma brucei brucei, Trypanosoma brucei rhodesiense]
Subunits: heterodimer [Trypanosoma brucei brucei, Trypanosoma brucei rhodesiense]
Names used: AdoMetDC [Trypanosoma brucei brucei, Trypanosoma brucei rhodesiense]; S-Adenosylmethionine decarboxylase [Trypanosoma brucei brucei, Trypanosoma brucei rhodesiense]

Hyvoenen, M.T.; Howard, M.T.; Anderson, C.B.; Grigorenko, N.; Khomutov, A.R.; Vepsaelaeinen, J.; Alhonen, L.; Jaenne, J.; Keinaenen, T.A. Divergent regulation of the key enzymes of polyamine metabolism by chiral alpha-methylated polyamine analogues (2009), Biochem. J., 422, 321-328.
Organisms: Homo sapiens
Substrates and products: S-adenosyl-L-methionine -> (5-deoxy-5-adenosyl)(3-aminopropyl)methylsulfonium salt + CO2
Cofactors: pyridoxal 5'-phosphate
Activators (+): difluoromethylornithine (5 mM causes an induction of the enzyme activity)
Inhibitors (-): (R)-alpha-methylspermine; (R,R)-alpha,omega-bismethylspermine (best suppressor of AdoMetDC activity); (S)-alpha-methylspermidine
Source tissue: DU-145 cell; HEK-293 cell
Names used: AdoMetDC; S-Adenosyl-L-methionine decarboxylase

Bale, S.; Brooks, W.; Hanes, J.W.; Mahesan, A.M.; Guida, W.C.; Ealick, S.E. Role of the sulfonium center in determining the ligand specificity of human S-adenosylmethionine decarboxylase (2009), Biochemistry, 48, 6423-6430.
Organisms: Homo sapiens
Protein: AMD1 (P17707)
Substrates and products: S-adenosyl-L-methionine -> (5-deoxy-5-adenosyl)(3-aminopropyl)methylsulfonium salt + CO2
Cofactors: pyridoxal 5'-phosphate
Inhibitors (-): 5'-deoxy-5'-(N-dimethyl)amino-8-methyladenosine; 5'-deoxy-5'-dimethylthioadenosine; 5'-deoxy-5'-[N-methyl-N-(3-hydrazinopropyl)amino]adenosine; 5'-deoxy-5'-[N-methyl-N-[(2-aminooxy)ethyl]amino]adenosine; CGP48664A (i.e. 4-amidinoindan-1-one-2'-amidinohydrazone); methylglyoxal bis(guanylhydrazone)
Crystal structure: cocrystallized with 5'-deoxy-5'-dimethylthioadenosine and 5'-deoxy-5'-(N-dimethyl)amino-8-methyladenosine, hanging drop vapor diffusion method, at 22°C in 13-16% (w/v) polyethylene glycol 8000, 100 mM tris(hydroxymethyl)aminomethane (pH 8.0-9.0), and 10 mM dithiothreitol
Cloning: expressed in Escherichia coli JM109 cells
Purification: TALON metal affinity resin column chromatography
Names used: AdoMetDC; S-Adenosylmethionine decarboxylase

Hirth, B.; Barker, R.H.; Celatka, C.A.; Klinger, J.D.; Liu, H.; Nare, B.; Nijjar, A.; Phillips, M.A.; Sybertz, E.; Willert, E.K.; Xiang, Y. Discovery of new S-adenosylmethionine decarboxylase inhibitors for the treatment of Human African Trypanosomiasis (HAT) (2009), Bioorg. Med. Chem. Lett., 19, 2916-2919.
Organisms: Trypanosoma brucei
Substrates and products: S-adenosyl-L-methionine -> (5-deoxy-5-adenosyl)(3-aminopropyl)methylsulfonium salt + CO2
Inhibitors (-): (2R,3R,4R,5R)-2-([[(2Z)-4-aminobut-2-en-1-yl](methyl)amino]methyl)-5-(6-amino-9H-purin-9-yl)-4-fluorotetrahydrofuran-3-ol; (2R,3R,4S,5R)-2-([[(2Z)-4-aminobut-2-en-1-yl](methyl)amino]methyl)-5-(6-amino-9H-purin-9-yl)-4-fluorotetrahydrofuran-3-ol; (2R,3S,4R,5R)-2-([[(2Z)-4-aminobut-2-en-1-yl](methyl)amino]methyl)-5-(6-amino-2-chloro-9H-purin-9-yl)tetrahydrofuran-3,4-diol; 5'-[[(2Z)-4-aminobut-2-en-1-yl](methyl)amino]-5'-deoxy-2-methyladenosine; 5'-[[(2Z)-4-aminobut-2-en-1-yl](methyl)amino]-5'-deoxy-8-ethyladenosine; 5'-[[(2Z)-4-aminobut-2-en-1-yl](methyl)amino]-5'-deoxy-8-methyladenosine; 5'-[[(2Z)-4-aminobut-2-en-1-yl](methyl)amino]-5'-deoxy-8-propyladenosine; MDL73811
Names used: AdoMetDC; S-Adenosylmethionine decarboxylase

Pegg, A.E. S-Adenosylmethionine decarboxylase (2009), Essays Biochem., 46, 25-45.
Organisms: Bacillus subtilis, Catharanthus roseus, Clostridium acetobutylicum, Escherichia coli, Homo sapiens, Methanocaldococcus jannaschii, Saccharomyces cerevisiae, Solanum tuberosum, Thermotoga maritima, Trypanosoma brucei, Trypanosoma cruzi
Substrates and products: S-adenosyl-L-methionine -> (5-deoxy-5-adenosyl)(3-aminopropyl)methylsulfonium salt + CO2 [Bacillus subtilis, Escherichia coli, Homo sapiens, Saccharomyces cerevisiae, Solanum tuberosum, Trypanosoma brucei, Trypanosoma cruzi, Clostridium acetobutylicum, Methanocaldococcus jannaschii, Catharanthus roseus, Thermotoga maritima]
Cofactors: pyridoxal 5'-phosphate [Bacillus subtilis, Escherichia coli, Homo sapiens, Saccharomyces cerevisiae, Solanum tuberosum, Trypanosoma brucei, Trypanosoma cruzi, Clostridium acetobutylicum, Methanocaldococcus jannaschii, Catharanthus roseus, Thermotoga maritima]
Metals and ions: Mg2+ (required) [Escherichia coli, Clostridium acetobutylicum]; does not require Mg2+ for activity [Bacillus subtilis, Homo sapiens, Saccharomyces cerevisiae, Solanum tuberosum, Trypanosoma brucei, Trypanosoma cruzi, Methanocaldococcus jannaschii, Catharanthus roseus, Thermotoga maritima]
Activators (+): not activated by putrescine [Solanum tuberosum]; pi' subunit [Trypanosoma brucei, Trypanosoma cruzi]; putrescine [Homo sapiens, Saccharomyces cerevisiae]
Inhibitors (-): (S)-(5'-deoxy-5'-adenosyl)methylthioethylhydroxylamine [Bacillus subtilis, Catharanthus roseus, Clostridium acetobutylicum, Escherichia coli, Homo sapiens, Methanocaldococcus jannaschii, Saccharomyces cerevisiae, Solanum tuberosum, Thermotoga maritima, Trypanosoma brucei, Trypanosoma cruzi]; 5'-deoxy-5'-dimethylsulfonio-8-methyladenosine [Bacillus subtilis, Catharanthus roseus, Clostridium acetobutylicum, Escherichia coli, Homo sapiens, Methanocaldococcus jannaschii, Saccharomyces cerevisiae, Solanum tuberosum, Thermotoga maritima, Trypanosoma brucei, Trypanosoma cruzi]; 5'-deoxy-5'-[(2-aminooxyethyl)methylamino]adenosine [Bacillus subtilis, Catharanthus roseus, Clostridium acetobutylicum, Escherichia coli, Homo sapiens, Methanocaldococcus jannaschii, Saccharomyces cerevisiae, Solanum tuberosum, Thermotoga maritima, Trypanosoma brucei, Trypanosoma cruzi]; 5'-Deoxy-5'-[(3-hydrazinopropyl)methylamino]adenosine [Bacillus subtilis, Catharanthus roseus, Clostridium acetobutylicum, Escherichia coli, Homo sapiens, Methanocaldococcus jannaschii, Saccharomyces cerevisiae, Solanum tuberosum, Thermotoga maritima, Trypanosoma brucei, Trypanosoma cruzi]; 5'-[[(Z)-4-amino-2-butenyl]methylamino]-5'-deoxyadenosine (MDL 73811) [Bacillus subtilis, Catharanthus roseus, Clostridium acetobutylicum, Escherichia coli, Homo sapiens, Methanocaldococcus jannaschii, Saccharomyces cerevisiae, Solanum tuberosum, Thermotoga maritima, Trypanosoma brucei, Trypanosoma cruzi]; Genz-644131 (i.e. 5'-[[(Z)-4-amino-2-butenyl]methylamino]-5'-deoxy-8-methyladenosine) [Bacillus subtilis, Catharanthus roseus, Clostridium acetobutylicum, Escherichia coli, Homo sapiens, Methanocaldococcus jannaschii, Saccharomyces cerevisiae, Solanum tuberosum, Thermotoga maritima, Trypanosoma brucei, Trypanosoma cruzi]; methylglyoxal bis(guanylhydrazone) [Bacillus subtilis, Catharanthus roseus, Clostridium acetobutylicum, Escherichia coli, Homo sapiens, Methanocaldococcus jannaschii, Saccharomyces cerevisiae, Solanum tuberosum, Thermotoga maritima, Trypanosoma brucei, Trypanosoma cruzi]; SAM486A (previously described as CGP4864A, i.e. 4-amidinoindan-1-one-2'-amidinohydrazone) [Bacillus subtilis, Catharanthus roseus, Clostridium acetobutylicum, Escherichia coli, Homo sapiens, Methanocaldococcus jannaschii, Saccharomyces cerevisiae, Solanum tuberosum, Thermotoga maritima, Trypanosoma brucei, Trypanosoma cruzi]
Expression: down-regulated (AdoMetDC is negatively regulated by spermidine and spermine) [Bacillus subtilis, Escherichia coli, Homo sapiens, Saccharomyces cerevisiae, Solanum tuberosum, Trypanosoma brucei, Trypanosoma cruzi, Clostridium acetobutylicum, Methanocaldococcus jannaschii, Catharanthus roseus, Thermotoga maritima]
Subunits: heterodimer (x-ray crystallography) [Bacillus subtilis, Escherichia coli, Homo sapiens, Saccharomyces cerevisiae, Solanum tuberosum, Trypanosoma brucei, Trypanosoma cruzi, Clostridium acetobutylicum, Methanocaldococcus jannaschii, Catharanthus roseus, Thermotoga maritima]
Molecular weight: 14000 Da (estimated from amino acid sequence) [Bacillus subtilis, Methanocaldococcus jannaschii]; 15000 Da (estimated from amino acid sequence) [Thermotoga maritima]; 30000 Da (estimated from amino acid sequence) [Escherichia coli]; 32000 Da (estimated from amino acid sequence) [Clostridium acetobutylicum]; 38000 Da (estimated from amino acid sequence) [Homo sapiens]; 39000 Da (estimated from amino acid sequence) [Catharanthus roseus]; 40000 Da (estimated from amino acid sequence) [Solanum tuberosum]; 42000 Da (estimated from amino acid sequence) [Trypanosoma cruzi]; 44000 Da (estimated from amino acid sequence) [Trypanosoma brucei]; 46000 Da (estimated from amino acid sequence) [Saccharomyces cerevisiae]
Names used: AdoMet decarboxylase [Bacillus subtilis, Escherichia coli, Homo sapiens, Saccharomyces cerevisiae, Solanum tuberosum, Trypanosoma brucei, Trypanosoma cruzi, Clostridium acetobutylicum, Methanocaldococcus jannaschii, Catharanthus roseus, Thermotoga maritima]; AdoMetDC [Bacillus subtilis, Escherichia coli, Homo sapiens, Saccharomyces cerevisiae, Solanum tuberosum, Trypanosoma brucei, Trypanosoma cruzi, Clostridium acetobutylicum, Methanocaldococcus jannaschii, Catharanthus roseus, Thermotoga maritima]; S-Adenosylmethionine decarboxylase [Bacillus subtilis, Escherichia coli, Homo sapiens, Saccharomyces cerevisiae, Solanum tuberosum, Trypanosoma brucei, Trypanosoma cruzi, Clostridium acetobutylicum, Methanocaldococcus jannaschii, Catharanthus roseus, Thermotoga maritima]